# ASC1

Organism: Saccharomyces cerevisiae S288C
Source: Gene Ontology annotations (SGD)

Targets (1):
- GPA2 (S000000822), guanine nucleotide-binding protein subunit alpha: target of GDP-dissociation inhibitor activity, direct assay, PMID 17591772

Regulator gene: S000004722, 40S ribosomal protein RACK1 ASC1
